MNXR183049: reaction in the MetaNetX namespace

Reaction: UDP (MNXM1102128) + (GlcNAc)7(Man)3(Asn)1 (MNXM174092) = UDP-N-acetyl-alpha-D-glucosamine (MNXM1104529) + (GlcNAc)6(Man)3(Asn)1 (MNXM174091)
Not balanced or not checked.
Compounds:
- UDP (MNXM1102128; chebi:58223), C9H11N2O12P2, charge -3, SMILES O=C1C=CN([C@@H]2O[C@H](COP(=O)([O-])OP(=O)([O-])[O-])[C@@H](O)[C@H]2O)C(=O)N1
- (GlcNAc)7(Man)3(Asn)1 (MNXM174092; seedM:cpd21519)
- UDP-N-acetyl-alpha-D-glucosamine (MNXM1104529; chebi:57705), C17H25N3O17P2, charge -2, SMILES CC(=O)N[C@H]1[C@@H](OP(=O)([O-])OP(=O)([O-])OC[C@H]2O[C@@H](N3C=CC(=O)NC3=O)[C@H](O)[C@@H]2O)O[C@H](CO)[C@@H](O)[C@@H]1O
- (GlcNAc)6(Man)3(Asn)1 (MNXM174091; seedM:cpd21518)

The same reaction in each source database:
- ModelSEED rxn39582: UDP-N-acetylglucosamine + (GlcNAc)6(Man)3(Asn)1 = UDP + (GlcNAc)7(Man)3(Asn)1
